Moclobemide
organism not stated, Comparative Toxicogenomics Database, MeSH D020912

Moclobemide results in decreased activity of protein:
- MAOA (PMID 21696156)
